KEGG pathway: Biosynthesis of ansamycins

35 reactions in ModelSEED biochemistry, ordered through shared intermediates.

1. rxn04440 | R06587 | Kanosamine => UDP-kanosamine
2. rxn04439 | R06586 | UDP-kanosamine => UDP-3-ketoglucose
3. rxn39733 | UDP-3-ketoglucose:L-glutamate aminotransferase | L-Glutamate + UDP-3-ketoglucose <=> 2-Oxoglutarate + UDP-kanosamine | dG'0 6.6 +/- 0.6 kcal/mol (eQuilibrator)
4. rxn04441 | R06588 | Kanosamine => Kanosamine 6-phosphate
5. rxn04442 | R06589 | Kanosamine 6-phosphate <=> Aminofructose 6-phosphate | EC 5.3.1.-; dG'0 0.2 +/- 0.1 kcal/mol (eQuilibrator)
6. rxn04443 | sedoheptulose-7-phosphate:D-glyceraldehyde-3-phosphate glycolaldehydetransferase | ribose-5-phosphate + Aminofructose 6-phosphate => Sedoheptulose7-phosphate + Iminoerythrose 4-phosphate | EC 2.2.1.1
7. rxn04444 | phosphoenolpyruvate:imino-D-erythrose-4-phosphate C-(1-carboxyvinyl)transferase (phosphate hydrolysing, 2-carboxy-2-oxoethyl-forming) | H2O + Phosphoenolpyruvate + Iminoerythrose 4-phosphate <=> Phosphate + AminoDAHP
8. rxn04445 | R06592 | AminoDAHP => Phosphate + AminoDHQ
9. rxn04446 | R06593 | AminoDHQ => H2O + AminoDHS | dG'0 -13.5 +/- 0.7 kcal/mol (eQuilibrator)
10. rxn04448 | R06595 | AminoDHS => H2O + H+ + AHBA | EC 4.2.1.144
11. rxn04447 | R06594 | NAD + UDP-glucose <=> NADH + H+ + UDP-3-ketoglucose | dG'0 2.9 +/- 0.6 kcal/mol (eQuilibrator)
12. rxn04449 | R06597 | Proansamycin X => 3 H+ + Protorifamycin I
13. rxn04451 | R06599 | Proansamycin X => 3 H+ + 34a-Deoxy-rifamycin W
14. rxn04798 | R06991 | 34a-Deoxy-rifamycin W => Rifamycin W
15. rxn04800 | R06993 | Rifamycin W => 4 H+ + Rifamycin Z
16. rxn04803 | R06996 | Demethyl-desacetyl-rifamycin SV => H+ + Demethyl-desacetyl-rifamycin S
17. rxn04802 | R06995 | Demethyl-desacetyl-rifamycin S => Rifamycin Z
18. rxn04804 | R06997 | Demethyl-desacetyl-rifamycin SV => 27-O-Demethyl-rifamycin SV
19. rxn04805 | S-adenosyl-L-methionine:27-O-demethylrifamycin-SV 27-O-methyltransferase | 27-O-Demethyl-rifamycin SV <=> Rifamycin | EC 2.1.1.-
20. rxn04452 | R06600 | Rifamycin => Rifamycin B
21. rxn16692 | R09851 | Proansamitocin <=> 19-Chloroproansamitocin
22. rxn16693 | R09852 | 19-Chloroproansamitocin <=> 20-O-Methyl-19-chloroproansamitocin
23. rxn16694 | carbamoyl-phosphate:20-O-methyl-19-chloroproansamitocin carbamoyltransferase | Carbamoylphosphate + 20-O-Methyl-19-chloroproansamitocin <=> Phosphate + N-Demethyl-desepoxymaytansinol | EC 2.1.3.-
24. rxn16695 | R09854 | Isobutyryl-CoA + N-Demethyl-desepoxymaytansinol <=> CoA + N-Demethyl-desepoxyansamitocin P-3
25. rxn16696 | R09855 | N-Demethyl-desepoxyansamitocin P-3 <=> N-Demethylansamitocin P-3
26. rxn16697 | S-adenosyl-L-methionine:N-demethylansamitocin-P-3 N-methyltransferase | S-Adenosyl-L-methionine + N-Demethylansamitocin P-3 <=> S-Adenosyl-homocysteine + H+ + C15003P3 | EC 2.1.1.-
27. rxn16699 | carbamoyl-phosphate:ansamitocinoside-P-3 carbamoyltransferase | Phosphate + 4''-O-Carbamoyl ansamitocinoside P-3 => Carbamoylphosphate + Ansamitocinoside P-3 | EC 2.1.3.-
28. rxn39734 | ATP:kanosamine 6-phosphotransferase | ATP + Kanosamine <=> ADP + H+ + Kanosamine 6-phosphate | EC 2.7.1.179; dG'0 -1.9 +/- 0.4 kcal/mol (eQuilibrator)
29. rxn39784 | unnamed reaction | Acetyl-CoA + Demethyl-desacetyl-rifamycin SV <=> CoA + 27-O-Demethyl-rifamycin SV
30. rxn39785 | S-adenosyl-L-methionine:27-O-demethylrifamycin-SV 27-O-methyltransferase | S-Adenosyl-L-methionine + 27-O-Demethyl-rifamycin SV <=> S-Adenosyl-homocysteine + H+ + Rifamycin | EC 2.1.1.315
31. rxn04806 | R06999 | Rifamycin => H+ + Rifamycin S
32. rxn04801 | R06994 | H+ + Rifamycin W-hemiacetal <=> Demethyl-desacetyl-rifamycin S
33. rxn07178 | R06992 | Rifamycin W <=> 2 H+ + Rifamycin W-hemiacetal
34. rxn15630 | sedoheptulose-7-phosphate:D-glyceraldehyde-3-phosphate glycolaldehydetransferase | Aminofructose 6-phosphate + alpha-D-Ribose 5-phosphate => Sedoheptulose7-phosphate + Iminoerythrose 4-phosphate | EC 2.2.1.1
35. rxn16698 | UDP-glucose:N-demethylansamitocin-P-3 beta-D-glucosyltransferase | UDP-glucose + N-Demethylansamitocin P-3 <=> UDP + H+ + Ansamitocinoside P-3 | EC 2.4.1.-